Relations of Homo sapiens SLC9A6 in Comparative Toxicogenomics Database, through Pathway Commons
Pathway Commons computed the links between genes from records about chemicals. Many just mean that two genes share a chemical or a treatment in the cited papers.

SLC9A6 is affected by CGP 52608 [PMID 28238834]; Lactic Acid [PMID 30851411]; N(alpha)-methyl-L-tryptophan [PMID 31054353]; N,N,N',N'-tetrakis(2-pyridylmethyl)ethylenediamine [PMID 12756304]; acrolein [PMID 32699268, 32845096]; all-trans-retinoic acid [PMID 33167477]; alpha-pinene [PMID 32699268]; benzo[a]pyrene [PMID 27901495]; bisphenol A [PMID 26063408, 30816183, 34947998, 36232920]; caffeine [PMID 35688186]; carbamazepine [PMID 25979313]; cisplatin [PMID 27392435]; cyclosporin A [PMID 20106945, 25562108]; doxorubicin [PMID 29803840]; ivermectin [PMID 32959892]; ketamine [PMID 35378374]; lead(0) [PMID 28903495]; leflunomide [PMID 28988120]; ozone [PMID 32699268, 32845096]; paracetamol [PMID 25704631]; quercetin [PMID 21632981]; sunitinib [PMID 31533062]; trichostatin A [PMID 28542535]; volatile organic compound [PMID 32699268]; zinc sulfate [PMID 12756304].
SLC9A6 is in a complex with RORA.